Possible Homo sapiens genes, matched automatically to the figure's text: TH, ATP8A2, WDTC1, EEF1A2, HCLS1, YWHAB, YWHAQ, C2, ART1, ACSS2, KIFBP

Caption: Cluster I: two genes for formate dehydrogenase (fdhF) are organized together with three copies of a FeS-containing subunit of a [FeFe]-hydrogenase (hycB), a formate dehydrogenase accessory protein (fdhD) and another subunit of the [FeFe]-hydrogenase (hydA2). Cluster II: genes for formyl-THF synthetase (fhs1), methenyl-THF cyclohydrolase (fchA), methylene-THF dehydrogenase (folD) and methylene-THF reductase (metF, metV) are organized together with a RnfC-similar protein (rnfC2). Cluster III: genes for the subunits of the CO dehydrogenase/acetyl CoA synthase complex consisting of CO dehydrogenase (acsA), acetyl-CoA synthase (acsB1), corrinoid-iron sulfur protein (acsCD) and methyltransferase (acsE) are organized together with two copies of a CODH nickel-insertion accessory protein (cooC), a corrinoid activation/regeneration protein (acsV) and two hypothetical proteins (Orf1 and Orf2).
Paper: An Ancient Pathway Combining Carbon Dioxide Fixation with the Generation and Utilization of a Sodium Ion Gradient for ATP Synthesis. Anja Poehlein, et al. PLoS One. 2012;7(3):e33439. PMC3315566, F1
Pathway figure: An Ancient Pathway Combining Carbon Dioxide Fixation with the Generation and Utilization of a Sodium Ion Gradient for ATP Synthesis
